Pathway: riboflavin biosynthesis
Organism: Corynebacterium glutamicum (strain ATCC 13032 / DSM 20300 / JCM 1318 / BCRC 11384 / CCUG 27702 / LMG 3730 / NBRC 12168 / NCIMB 10025 / NRRL B-2784 / 534)

Class: Cofactor biosynthesis

Sub-pathway: 2-hydroxy-3-oxobutyl phosphate from D-ribulose 5-phosphate
Step 1 of 1: Riboflavin biosynthesis protein RibBA, gene ribBA (Cgl1595), UniProt Q8NQ52, EC 4.1.99.12, 3.5.4.25
  D-ribulose 5-phosphate = (2S)-2-hydroxy-3-oxobutyl phosphate + formate + H(+) [RHEA:18457]
  GTP + 4 H2O = 2,5-diamino-6-hydroxy-4-(5-phosphoribosylamino)-pyrimidine + formate + 2 phosphate + 3 H(+) [RHEA:23704]
  Cofactors: Mg(2+), Mn(2+), Zn(2+)
  Function: Catalyzes the conversion of D-ribulose 5-phosphate to formate and 3,4-dihydroxy-2-butanone 4-phosphate.
  Function: Catalyzes the conversion of GTP to 2,5-diamino-6-ribosylamino-4(3H)-pyrimidinone 5'-phosphate (DARP), formate and pyrophosphate.
  Evidence for the pathway: by sequence model

Sub-pathway: 5-amino-6-(D-ribitylamino)uracil from GTP
Step 1 of 4: Riboflavin biosynthesis protein RibBA, gene ribBA (Cgl1595), UniProt Q8NQ52, EC 4.1.99.12, 3.5.4.25
  D-ribulose 5-phosphate = (2S)-2-hydroxy-3-oxobutyl phosphate + formate + H(+) [RHEA:18457]
  GTP + 4 H2O = 2,5-diamino-6-hydroxy-4-(5-phosphoribosylamino)-pyrimidine + formate + 2 phosphate + 3 H(+) [RHEA:23704]
  Cofactors: Mg(2+), Mn(2+), Zn(2+)
  Evidence for the pathway: by sequence model

Sub-pathway: riboflavin from 2-hydroxy-3-oxobutyl phosphate and 5-amino-6-(D-ribitylamino)uracil
Step 1 of 2: 6,7-dimethyl-8-ribityllumazine synthase, gene ribH (Cgl1594), UniProt Q8NQ53, EC 2.5.1.78
  (2S)-2-hydroxy-3-oxobutyl phosphate + 5-amino-6-(D-ribitylamino)uracil = 6,7-dimethyl-8-(1-D-ribityl)lumazine + phosphate + 2 H2O + H(+) [RHEA:26152]
  Function: Catalyzes the formation of 6,7-dimethyl-8-ribityllumazine by condensation of 5-amino-6-(D-ribitylamino)uracil with 3,4-dihydroxy-2-butanone 4-phosphate. This is the penultimate step in the biosynthesis of riboflavin.
  Evidence for the pathway: by sequence model
